# TNFRSF18
Organism: Homo sapiens
Protein name: Tumor necrosis factor receptor superfamily member 18

Receptors in cell-cell communication lists:
TNFSF18 (Tumor necrosis factor ligand superfamily member 18): listed by Baccin 2019 (via LIANA), HPMR (via LIANA), OmniPath ligrecextra; most lists have ligand and receptor the other way round; PMID 18378892, 10037686, 18040044, 10074428, 35256819, 33654081